Organism: Pseudomonas aeruginosa PAO1
Location: Cytoplasmic
General function: metabolic process, oxidation-reduction process
Specific function: oxidoreductase activity, oxidoreductase activity, acting on the aldehyde or oxo group of donors, NAD or NADP as acceptor

## Reactions
2-Me-Branched-234-Sat-FALD + NAD+ + Water => 2-Me-Branched-234-Sat-FA + NADH + Hydrogen ion
Odd-Straight-Chain-234-Sat-FALD + NAD+ + Water => Odd-Straight-Chain-234-Sat-FA + NADH + Hydrogen ion
Aldehydes + NAD+ + Water => Carboxylates + NADH + Hydrogen ion
Aldehydes + NADP+ + Water => Carboxylates + NADPH + Hydrogen ion

## Gene Ontology
Function: oxidoreductase activity; oxidoreductase activity, acting on the aldehyde or oxo group of donors, NAD or NADP as acceptor
Process: metabolic process; oxidation-reduction process

Protein: probable aldehyde dehydrogenase (PA0219)